Possible Homo sapiens genes, matched automatically to the figure's text: DNAJC5, SEMA6A, SOD1, SOD2, SOD3, CAT, CRAT, GLYAT, IK, DYRK3

Caption: DohD regulatory network and low-temperature defense mechanism. This figure systematically illustrates the transcriptional regulatory pathway of the DohD protein under low-temperature stress and the oxidative defense mechanism it orchestrates
Paper: A Cold-Induced LEA3 Protein, DohD, Confers Cryoprotective Protection Against Low-Temperature Stress in Deinococcus radiodurans. Wenxiu Wang, et al. Int J Mol Sci. 2025 Apr;26(8). PMC12027078, F9
Pathway figure: DohD regulatory network and low-temperature defense mechanism
